Subunit: IL22RA1
Organism: Homo sapiens

Complexes listed under this subunit:
IL22_receptor: IL22RA1 x2, IL22 x2 [CellPhoneDB, PDB; PDB:3dgc, PDB:3dlq]